Causal activity model. Organism: Danio rerio.

1. activity of dhfr [PMID 34977180]
   is causally upstream of or within heart morphogenesis [PMID 34977180]

Gene products: dhfr

Model: Heart morphogenesis enabled by dhfr Drer